Organism: Streptococcus dysgalactiae subsp. equisimilis GGS_124
Source: RegPrecise 3
Regulator type: RNA regulatory element
Size: 1 genes in 1 operons
Method: comparative genomics reconstruction; positions are relative to the first gene's start codon

Regulated operons:
- rpsO. Element: TTCTTGGTTTTAGGA... at -61 (score 24.4). Genes: rpsO (SDEG_0253): SSU ribosomal protein S15p (S13e).

Regulon: S15 regulon
Biological process: Ribosome biogenesis
Regulator family: RF00114
Regulog: S15 - Streptococcaceae
